Complex: LysRS-Hint-Mitf complex
Organism: Rattus norvegicus
Source: CORUM 5.0

Subunits:
- Hint1
- Kars1
- Mitf